EC 2.3.1.200: lipoyl amidotransferase (BRENDA)
Reaction: [glycine cleavage system H]-N6-lipoyl-L-lysine + a [lipoyl-carrier protein] = glycine cleavage system H + a [lipoyl-carrier protein]-N6-lipoyl-L-lysine
Class: Transferases > Acyltransferases > Transferring groups other than aminoacyl groups
Synonyms: GcvH:E2 amidotransferase, GcvH:[lipoyl domain] amidotransferase, LIPL, reversible lipoylamidotransferase, ywfL
MetaCyc pathways: lipoate biosynthesis and incorporation V (mammals); lipoate salvage II

Christensen, Q.H.; Hagar, J.A.; O'Riordan, M.X.; Cronan, J.E. A complex lipoate utilization pathway in Listeria monocytogenes (2011), J. Biol. Chem., 286, 31447-31456.
Organisms: Listeria monocytogenes, Listeria monocytogenes EDGe
Substrates and products: glycine cleavage system H protein + octanoyl-branched chain dehydrogenase E2 subunit-lipoyl domain <=> octanoyl-glycine cleavage system H protein + branched chain dehydrogenase E2 subunit-lipoyl domain [Listeria monocytogenes, Listeria monocytogenes EDGe]; lipoyl-glycine cleavage system H protein + branched chain dehydrogenase E2 subunit-lipoyl domain <=> glycine cleavage system H protein + lipoyl-branched chain dehydrogenase E2 subunit-lipoyl domain (good activity) [Listeria monocytogenes, Listeria monocytogenes EDGe]; free lipoic acid, lipoyl-tripeptide DKLA, and lipoamide are no substrates [Listeria monocytogenes, Listeria monocytogenes EDGe]
Cloning: expressed in Escherichia coli strain QC244 [Listeria monocytogenes]
Purification: Ni-NTA resin column chromatography [Listeria monocytogenes]
Names used: LIPL [Listeria monocytogenes]; reversible lipoylamidotransferase [Listeria monocytogenes]

Christensen, Q.H.; Martin, N.; Mansilla, M.C.; de Mendoza, D.; Cronan, J.E. A novel amidotransferase required for lipoic acid cofactor assembly in Bacillus subtilis (2011), Mol. Microbiol., 80, 350-363.
Organisms: Bacillus subtilis
Substrates and products: octanoyl-glycine cleavage system H protein + pyruvate dehydrogenase subunit E2 <=> glycine cleavage system H protein + pyruvate dehydrogenase subunit E2-octanoyl
Function: metabolism (the enzyme is essential for lipoic acid synthesis, but has no detectable octanoyltransferase or ligase activity either in vitro or in vivo. The enzyme is required for PdhC modification)
Variants: C150A (the mutation results in loss of enzymatic activity and the inability to form an acyl-enzyme intermediate); C150S (the mutation results in loss of enzymatic activity and the inability to form an acyl-enzyme intermediate)
Cloning: expressed in Escherichia coli strain QC143
Purification: Ni-NTA resin column chromatography
Names used: GcvH:E2 amidotransferase; GcvH:[lipoyl domain] amidotransferase; LIPL; ywfL